Organism: Homo sapiens
Source: iPTMnet

Substrates (phosphorylation sites) (12):
- ACD (ACD shelterin complex subunit and telomerase recruitment factor): S169 (SIGNOR); PMID 27396482
- CDK7 (cyclin dependent kinase 7): S161 (neXtProt); PMID 12023960
- DDR1 (discoidin domain receptor tyrosine kinase 1): S788 (neXtProt); PMID 12023960
- EML4 (EMAP like 4): S144 (UniProt); S981 (UniProt); T490 (UniProt); T609 (UniProt); PMID 18669648, 31409757
- GRIN1 (glutamate ionotropic receptor NMDA type subunit 1): S890 (neXtProt); PMID 12023960
- KIF11 (kinesin family member 11): S1033 (neXtProt); S1033 (UniProt); PMID 19001501
- NUP98 (nucleoporin 98 and 96 precursor): S608 (neXtProt); S839 (neXtProt); PMID 21335236
- POU2F1 (POU class 2 homeobox 1): S335 (neXtProt); PMID 21897860
- RBL2 (RB transcriptional corepressor like 2): S659 (neXtProt); PMID 12023960
- RPS6KB1 (ribosomal protein S6 kinase B1): T412 (neXtProt); T412 (UniProt); PMID 11516946, 29236692
- SGK1 (serum/glucocorticoid regulated kinase 1): S377 (HPRD); S422 (HPRD); S377 (neXtProt); S422 (neXtProt); PMID 12023960, 10191262
- STAT3 (signal transducer and activator of transcription 3): S727 (neXtProt); S727 (UniProt); PMID 20595392, 12763138

Enzyme: NEK6 (NIMA related kinase 6)
